Curated chemical-gene interactions, Comparative Toxicogenomics Database
Organism: Caenorhabditis elegans

Interactions in context:
- [Vehicle Emissions results in increased abundance of the compound] which results in increased expression of ABF-2 mRNA (PMID 30828708)
- [Vehicle Emissions results in increased abundance of the compound] which results in decreased expression of AIP-1 mRNA (PMID 30828708)
- [Vehicle Emissions results in increased abundance of the compound] which results in decreased expression of APL-1 mRNA (PMID 30828708)
- [Vehicle Emissions results in increased abundance of the compound] which results in increased expression of CDR-1 mRNA (PMID 30828708)
- [Vehicle Emissions results in increased abundance of the compound] which results in decreased expression of DAF-12 mRNA (PMID 30828708)
- [Vehicle Emissions results in increased abundance of the compound] which results in decreased expression of DAF-2 mRNA (PMID 30828708)
- [Vehicle Emissions results in increased abundance of the compound] which results in decreased expression of DAF-7 mRNA (PMID 30828708)
- SKN-1 protein affects the reaction [[Vehicle Emissions results in increased abundance of the compound] which results in increased expression of GST-4 mRNA] (PMID 30828708)
- [Vehicle Emissions results in increased abundance of the compound] which results in increased expression of GST-4 mRNA (PMID 30828708)
- [Vehicle Emissions results in increased abundance of the compound] which results in decreased expression of HSF-1 mRNA (PMID 30828708)
- [Vehicle Emissions results in increased abundance of the compound] which results in decreased expression of HSP-4 mRNA (PMID 30828708)
- [Vehicle Emissions results in increased abundance of the compound] which results in decreased expression of LRP-1 mRNA (PMID 30828708)
- SKN-1 protein affects the reaction [[Vehicle Emissions results in increased abundance of the compound] which affects the expression of SEL-12 mRNA] (PMID 30828708)
- [Vehicle Emissions results in increased abundance of the compound] which affects the expression of SEL-12 mRNA (PMID 30828708)
- [Vehicle Emissions results in increased abundance of the compound] which results in decreased expression of TOL-1 mRNA (PMID 30828708)
- [Vehicle Emissions results in increased abundance of the compound] which results in decreased expression of VIT-6 mRNA (PMID 30828708)

Effects on cell and tissue processes:
- SKN-1 protein affects the reaction [[[Vehicle Emissions results in increased abundance of the compound] which affects larval development] which results in decreased multicellular organism growth] (PMID 30828708)
- [Vehicle Emissions results in increased abundance of the compound] which affects larval development (PMID 30828708)
- [[Vehicle Emissions results in increased abundance of the compound] which affects larval development] which results in decreased multicellular organism growth (PMID 30828708)
- [Vehicle Emissions results in increased abundance of the compound] which results in decreased multicellular organism growth (PMID 30828708)

Compound: Particulate Matter (MeSH D052638)
